Isoproterenol exacerbates a long QT phenotype in Kcnq1-deficient neonatal mice: possible roles for human-like Kcnq1 isoform 1 and slow delayed rectifier K+ current.
Organism: Mus musculus
Type: Gene Ontology causal activity model
The term "circulatory system development" is inappropriately general for what the paper shows, but I've left it here so I can rename this model something and reuse this name for the other model that actually contains nearly all of the annotations for Kcnq1.

Annotated activities:
- Kcnq1 acts causally upstream of or within membrane repolarization during ventricular cardiac muscle cell action potential [mutant phenotype: PMID 15004216]